Beta-1-syntrophin (gene SNTB1, UniProt Q13884, HMDBP01766, locus 8q23-q24); also called 59 kDa dystrophin-associated protein A1 basic component 1, BSYN2, DAPA1B, Syntrophin-2, TIP-43, Tax interaction protein 43

Organism: Homo sapiens
Location: Cell membrane; Cytoplasm; Peripheral membrane protein; Cytoplasmic side; cytoskeleton; Cell junction; sarcolemma
General function: Involved in actin binding
Specific function: Adapter protein that binds to and probably organizes the subcellular localization of a variety of membrane proteins. May link various receptors to the actin cytoskeleton and the dystrophin glycoprotein complex
Domains: PH (PF00169), PDZ (PF00595)

Pathways:
Acebutolol Action Pathway (SMP00296); Alprenolol Action Pathway (SMP00297); Amiodarone Action Pathway (SMP00665); Amlodipine Action Pathway (SMP00376); Arbutamine Action Pathway (SMP00664); Atenolol Action Pathway (SMP00298); Betaxolol Action Pathway (SMP00299); Bevantolol Action Pathway (SMP00668); Bisoprolol Action Pathway (SMP00300); Bopindolol Action Pathway (SMP00657); Bupranolol Action Pathway (SMP00670); Carteolol Action Pathway (SMP00658); Carvedilol Action Pathway (SMP00367); Diltiazem Action Pathway (SMP00359); Disopyramide Action Pathway (SMP00325); Dobutamine Action Pathway (SMP00662); Epinephrine Action Pathway (SMP00661); Esmolol Action Pathway (SMP00301); Felodipine Action Pathway (SMP00377); Flecainide Action Pathway (SMP00331); Fosphenytoin (Antiarrhythmic) Action Pathway (SMP00326); Fosphenytoin (Antiarrhythmic) Metabolism Pathway (SMP00618); Ibutilide Action Pathway (SMP00332); Isoprenaline Action Pathway (SMP00663); Isradipine Action Pathway (SMP00378); Labetalol Action Pathway (SMP00368); Levobunolol Action Pathway (SMP00666); Lidocaine (Antiarrhythmic) Action Pathway (SMP00328); Metipranolol Action Pathway (SMP00667); Metoprolol Action Pathway (SMP00302); Mexiletine Action Pathway (SMP00329); Muscle/Heart Contraction (SMP00588); Nadolol Action Pathway (SMP00303); Nebivolol Action Pathway (SMP00366); Nifedipine Action Pathway (SMP00379); Nimodipine Action Pathway (SMP00380); Nisoldipine Action Pathway (SMP00381); Nitrendipine Action Pathway (SMP00382); Oxprenolol Action Pathway (SMP00304); Penbutolol Action Pathway (SMP00305); Phenytoin (Antiarrhythmic) Action Pathway (SMP00327); Pindolol Action Pathway (SMP00306); Practolol Action Pathway (SMP00669); Procainamide (Antiarrhythmic) Action Pathway (SMP00324); Propranolol Action Pathway (SMP00307); Quinidine Action Pathway (SMP00323); Sotalol Action Pathway (SMP00660); Timolol Action Pathway (SMP00659); Tocainide Action Pathway (SMP00330); Verapamil Action Pathway (SMP00375)

Associated metabolites:
Calcium; Sodium

Gene Ontology:
Function: protein binding; binding

References:
PMID 14702039, PMID 15489334, PMID 19690332, PMID 18088087, PMID 12665801, PMID 9482110, PMID 8183929, PMID 7844150